# AlsR regulon

Organism: Listeria monocytogenes EGD-e
Source: RegPrecise 3
Regulator type: Transcription factor
Regulation mode: repressor
Size: 6 genes in 2 operons
Method: comparative genomics reconstruction; positions are relative to the first gene's start codon

Regulated operons:
- alsE-alsI-lmo0737-alsB-bglH. Sites: ATGAGTAAACGTTTTTATTT at -199 (score 5.3); AAGGTAAAACGATTACTCAT at -80 (score 5.5); ATGAGTAATCGTTATCTCAA at -35 (score 5.6). Genes: alsE (lmo0735): D-allulose-6-phosphate 3-epimerase (EC 5.1.3.-); alsI (lmo0736): D-allose-6-phosphate isomerase (EC 5.3.1.-); lmo0737: hypothetical protein; alsB (lmo0738): PTS system, D-allose-specific IIB component (EC 2.7.1.69) / PTS system, D-allose-specific IIC component (EC 2.7.1.69) / PTS system, D-allose-specific IIA component (EC 2.7.1.69); bglH (lmo0739): 6-phospho-beta-glucosidase (EC 3.2.1.86).
- alsR. Sites: TTGAGATAACGATTACTCAT at -198 (score 5.6); ATGAGTAATCGTTTTACCTT at -153 (score 5.5); AAATAAAAACGTTTACTCAT at -34 (score 5.3). Genes: alsR (lmo0734): Transcriptional regulator of D-allose utilization, LacI family.

Biological process: Allose utilization
Effector: Allose-6-phosphate
Regulator family: LacI
Regulator locus tag: lmo0734
Regulog: AlsR - Listeriaceae
